Automatic matches of the figure's words to Homo sapiens gene names (unchecked): NGF, NFATC3, GSK3B

Caption: Model of concerted regulation of NFATc3 by electrical activity and NGF in sensory neurons. Electrical stimulation (depolarization in this study) induces Ca2+ influx into the cell via voltage-gated Ca2+ channels, which leads to CaN-dependent dephosphorylation of NFATc3 and initiation of its import into the nucleus. NGF facilitates NFATc3 activation and retention in the nucleus by stimulating the PI3K-Akt signaling pathway, which leads to phosphorylation-dependent inhibition of GSK3β and thereby to the slowing of NFATc3 export from the nucleus.
Paper: Nerve Growth Factor (NGF) Regulates Activity of Nuclear Factor of Activated T-cells (NFAT) in Neurons via the Phosphatidylinositol 3-Kinase (PI3K)-Akt-Glycogen Synthase Kinase 3β (GSK3β) Pathway. Man-Su Kim, et al. J Biol Chem. 2014 Nov 7;289(45):31349-31360. PMC4223335, F10
Pathway figure: Concerted regulation of NFATc3 by electrical activity and NGF in sensory neurons
